Nucleotide Salvage Pathway in Escherichia coli BL21(DE3)
Subsystem of iEC1356_Bl21DE3, a genome-scale metabolic model of Escherichia coli BL21(DE3). It holds 142 reactions and 77 genes.
The model file names no subsystems; reactions are grouped by the subsystem or pathway that their identifiers have in BiGG, VMH, KEGG or MetaCyc, so a group may be only a fragment of its pathway.

1. 2',3'-cyclic-nucleotide phosphodiesterase (UMP) (periplasm) (23PDE2pp), EC 3.1.4.16
   2',3'-Cyclic UMP + H2O => 3 UMP + H+  (periplasm)
   Genes: ECD_RS21515

2. 3'-nucleotidase (UMP) (periplasm) (3NTD2pp), EC 3.1.3.6
   3 UMP + H2O => Phosphate + Uridine  (periplasm)
   Genes: ECD_RS21515

3. 2',3'-cyclic-nucleotide phosphodiesterase (CMP) (periplasm) (23PDE4pp), EC 3.1.4.16
   2',3'-Cyclic CMP + H2O => 3 CMP + H+  (periplasm)
   Genes: ECD_RS21515

4. 3'-nucleotidase (CMP) (periplasm) (3NTD4pp), EC 3.1.3.6
   3 CMP + H2O => Cytidine + Phosphate  (periplasm)
   Genes: ECD_RS21515

5. 2',3'-cyclic-nucleotide phosphodiesterase (AMP) (periplasm) (23PDE7pp), EC 3.1.4.16
   2',3'-Cyclic AMP + H2O => 3 AMP + H+  (periplasm)
   Genes: ECD_RS21515

6. 3'-nucleotidase (AMP) (periplasm) (3NTD7pp), EC 3.1.3.6
   3 AMP + H2O => Adenosine + Phosphate  (periplasm)
   Genes: ECD_RS21515

7. 2',3'-cyclic-nucleotide phosphodiesterase (GMP) (periplasm) (23PDE9pp), EC 3.1.4.16
   2',3'-Cyclic GMP + H2O => Guanosine 3 phosphate + H+  (periplasm)
   Genes: ECD_RS21515

8. 3'-nucleotidase (GMP) (periplasm) (3NTD9pp), EC 3.1.3.6
   Guanosine 3 phosphate + H2O => Guanosine + Phosphate  (periplasm)
   Genes: ECD_RS21515

9. Adenylate kinase (ADK1), EC 2.7.4.3
   AMP + ATP <=> 2 ADP  (cytosol)
   Genes: ECD_RS02225

10. Adentylate kinase (GTP) (ADK3), EC 2.7.4.10, 2.7.4.4
   AMP + GTP <=> ADP + GDP  (cytosol)
   Genes: ECD_RS02225

11. Adenylate cyclase (ADNCYC), EC 4.6.1.1
   ATP => CAMP + Diphosphate  (cytosol)
   Genes: ECD_RS19260

12. 3',5'-cyclic-nucleotide phosphodiesterase (PDE1), EC 3.1.4.53, 3.1.4.17
   CAMP + H2O => AMP + H+  (cytosol)
   Genes: ECD_RS07700

13. ADPribose diphosphatase (ADPRDP), EC 3.6.1.13
   ADPribose + H2O => AMP + 2 H+ + Alpha-D-Ribose 5-phosphate  (cytosol)
   Genes: ECD_RS16950 or ECD_RS15120

14. AMP nucleosidase (AMPN), EC 3.2.2.4
   AMP + H2O => Adenine + Alpha-D-Ribose 5-phosphate  (cytosol)
   Genes: ECD_RS09980

15. Adenine deaminase (ADD), EC 3.5.4.2
   Adenine + H2O + H+ => Hypoxanthine + Ammonium  (cytosol)
   Genes: ECD_RS18520

16. Hypoxanthine phosphoribosyltransferase (Hypoxanthine) (HXPRT), EC 2.4.2.8
   Hypoxanthine + 5-Phospho-alpha-D-ribose 1-diphosphate => IMP + Diphosphate  (cytosol)
   Genes: ECD_RS01225 or ECD_RS00650

17. 5'-nucleotidase (IMP) (NTD11), EC 3.1.3.5, 3.1.3.99
   H2O + IMP => Inosine + Phosphate  (cytosol)
   Genes: ECD_RS13540

18. Inosine hydrolase (INSH), EC 3.2.2.8, 3.2.2.2, 3.2.2.1
   H2O + Inosine => Hypoxanthine + D-Ribose  (cytosol)
   Genes: ECD_RS00165

19. Hypoxanthine dehydrogenase (HXAND), EC 1.17.1.4
   H2O + Hypoxanthine + NAD+ => H+ + NADH + Xanthine  (cytosol)
   Genes: ECD_RS14110 and ECD_RS14115 and ECD_RS14120

20. Xanthine phosphoribosyltransferase (XPPT), EC 2.4.2.8, 2.4.2.22
   5-Phospho-alpha-D-ribose 1-diphosphate + Xanthine => Diphosphate + Xanthosine 5'-phosphate  (cytosol)
   Genes: ECD_RS01225

21. 5'-nucleotidase (XMP) (NTD10), EC 3.1.3.5
   H2O + Xanthosine 5'-phosphate => Phosphate + Xanthosine  (cytosol)
   Genes: ECD_RS13540

22. Xanthosine hydrolase (XTSNH), EC 3.2.2.1
   H2O + Xanthosine => D-Ribose + Xanthine  (cytosol)
   Genes: ECD_RS00165

23. Xanthine dehydrogenase (XAND), EC 1.17.1.4
   H2O + NAD+ + Xanthine => H+ + NADH + Urate  (cytosol)
   Genes: ECD_RS14110 and ECD_RS14115 and ECD_RS14120

24. Purine-nucleoside phosphorylase (Inosine) (PUNP5), EC 2.4.2.15, 2.4.2.1
   Inosine + Phosphate <=> Hypoxanthine + Alpha-D-Ribose 1-phosphate  (cytosol)
   Genes: Deleted or ECD_RS22495

25. Purine-nucleoside phosphorylase (Deoxyinosine) (PUNP6), EC 2.4.2.1, 2.4.2.4
   Deoxyinosine + Phosphate <=> 2-Deoxy-D-ribose 1-phosphate + Hypoxanthine  (cytosol)
   Genes: Deleted or ECD_RS22495

26. Deoxyuridine phosphorylase (DURIPP), EC 2.4.2.3, 2.4.2.1, 2.4.2.4, 2.4.2.2
   Deoxyuridine + Phosphate <=> 2-Deoxy-D-ribose 1-phosphate + Uracil  (cytosol)
   Genes: ECD_RS22485 or ECD_RS22495

27. Purine-nucleoside phosphorylase (Deoxyadenosine) (PUNP2), EC 2.4.2.1
   Deoxyadenosine + Phosphate <=> 2-Deoxy-D-ribose 1-phosphate + Adenine  (cytosol)
   Genes: ECD_RS22495

28. Purine-nucleoside phosphorylase (Deoxyguanosine) (PUNP4), EC 2.4.2.1, 2.4.2.4
   Deoxyguanosine + Phosphate <=> 2-Deoxy-D-ribose 1-phosphate + Guanine  (cytosol)
   Genes: Deleted or ECD_RS22495

29. Thymidine phosphorylase (TMDPP), EC 2.4.2.4, 2.4.2.2
   Phosphate + Thymidine <=> 2-Deoxy-D-ribose 1-phosphate + Thymine  (cytosol)
   Genes: ECD_RS22485

30. Guanine deaminase (GUAD), EC 3.5.4.3
   Guanine + H2O + H+ => Ammonium + Xanthine  (cytosol)
   Genes: ECD_RS14195

31. Guanine phosphoribosyltransferase (GUAPRT), EC 2.4.2.8, 2.4.2.7, 2.4.2.22
   Guanine + 5-Phospho-alpha-D-ribose 1-diphosphate => GMP + Diphosphate  (cytosol)
   Genes: ECD_RS01225 or ECD_RS00650

32. Guanylate kinase (GMP:ATP) (GK1), EC 2.7.4.8
   ATP + GMP <=> ADP + GDP  (cytosol)
   Genes: ECD_RS18315

33. 5'-nucleotidase (GMP) (NTD9), EC 3.1.3.5
   GMP + H2O => Guanosine + Phosphate  (cytosol)
   Genes: ECD_RS13540

34. Guanosine kinase (GSNK), EC 2.7.1.73
   ATP + Guanosine => ADP + GMP + H+  (cytosol)
   Genes: ECD_RS02240

35. Purine-nucleoside phosphorylase (Guanosine) (PUNP3), EC 2.4.2.15, 2.4.2.1
   Guanosine + Phosphate <=> Guanine + Alpha-D-Ribose 1-phosphate  (cytosol)
   Genes: Deleted or ECD_RS22495

36. Purine-nucleoside phosphorylase (Adenosine) (PUNP1), EC 2.4.2.1
   Adenosine + Phosphate <=> Adenine + Alpha-D-Ribose 1-phosphate  (cytosol)
   Genes: ECD_RS22495

37. Adenine phosphoribosyltransferase (ADPT), EC 2.4.2.8, 2.4.2.7
   Adenine + 5-Phospho-alpha-D-ribose 1-diphosphate => AMP + Diphosphate  (cytosol)
   Genes: ECD_RS02200

38. Pyrimidine-nucleoside phosphorylase (uracil) (PYNP2r), EC 2.4.2.3, 2.4.2.2
   Phosphate + Uridine <=> Alpha-D-Ribose 1-phosphate + Uracil  (cytosol)
   Genes: ECD_RS19450

39. Dihydrouracil dehydrogenase (NAD) (DURADx), EC 1.3.1.1
   5,6-dihydrouracil + NAD+ <=> H+ + NADH + Uracil  (cytosol)
   Genes: ECD_RS10765 and ECD_RS10760

40. Pyrimidine oxygenase (PYROX)
   H+ + NADH + O2 + Uracil => NAD+ + Ureidoacrylate peracid  (cytosol)
   Genes: ECD_RS05390 and ECD_RS05365

41. Peroxyureidoacrylate hydrolase (URACPAH), EC 3.5.1.110
   H2O + Ureidoacrylate peracid => Carbamate + H+ + Peroxyaminoacrylate  (cytosol)
   Genes: ECD_RS05385

42. Carbamate deaminase (CBMD), EC 4.2.1.104, 3.5.1.110
   Carbamate + 2 H+ => CO2 + Ammonium  (cytosol)
   Genes: none (spontaneous)

43. Peroxyaminoacrylate reductase (POAACR)
   NADH + Peroxyaminoacrylate => 3-Aminoacrylate + H2O + NAD+  (cytosol)
   Genes: ECD_RS05380

44. 3-aminoacrylate hydrolase (3AMACHYD), EC 3.5.1.-
   3-Aminoacrylate + H2O + H+ => Malonate semialdehyde + Ammonium  (cytosol)
   Genes: ECD_RS05375

45. Malonic semialdehyde reductase (MSAR), EC 1.1.1.298, 1.1.1.-
   H+ + Malonate semialdehyde + NADPH => 3-Hydroxypropanoate + NADP+  (cytosol)
   Genes: ECD_RS05370 or ECD_RS07960

46. Uracil phosphoribosyltransferase (UPPRT), EC 2.4.2.9
   5-Phospho-alpha-D-ribose 1-diphosphate + Uracil => Diphosphate + UMP  (cytosol)
   Genes: ECD_RS12420

47. 5'-nucleotidase (UMP) (NTD2), EC 3.1.3.5
   H2O + UMP => Phosphate + Uridine  (cytosol)
   Genes: ECD_RS13540 or ECD_RS22435

48. Uridine kinase (GTP:Uridine) (URIK2), EC 2.7.1.48
   GTP + Uridine => GDP + H+ + UMP  (cytosol)
   Genes: ECD_RS10385

49. UMP kinase (UMPK), EC 2.7.4.4, 2.7.4.22, 2.7.4.14
   ATP + UMP <=> ADP + UDP  (cytosol)
   Genes: ECD_RS04855 or ECD_RS00880

50. Insosine kinase (INSK), EC 2.7.1.73
   ATP + Inosine => ADP + H+ + IMP  (cytosol)
   Genes: ECD_RS02240

51. Ap5A hydrolase (AP5AH), EC 3.6.1.61
   P1,P5-Bis(5'-adenosyl) pentaphosphate + H2O => ADP + ATP + 2 H+  (cytosol)
   Genes: ECD_RS00275

52. Ap4A synthetase (AP4AS), EC 2.7.7
   2 ATP + H+ => P1,P4-Bis(5'-adenosyl) tetraphosphate + Diphosphate  (cytosol)
   Genes: ECD_RS21065

53. Ap4A hydrolase (AP4AH), EC 3.6.1.41
   P1,P4-Bis(5'-adenosyl) tetraphosphate + H2O => 2 ADP + 2 H+  (cytosol)
   Genes: ECD_RS00275

54. ATP amine hydrolysis (spontaneous) (ATPHs), EC 3.5.4.17, 3.5.4.18
   ATP + H2O + H+ => ITP + Ammonium  (cytosol)
   Genes: none (spontaneous)

55. Adentylate kinase (ITP) (ADK4)
   AMP + ITP <=> ADP + IDP  (cytosol)
   Genes: ECD_RS02225

56. Nucleoside-triphosphatase (ITP) (NTP10), EC 3.6.1.5
   H2O + ITP => H+ + IDP + Phosphate  (cytosol)
   Genes: ECD_RS21225 or ECD_RS22550

57. Nucleoside triphosphate pyrophosphorylase (itp) (NTPP9), EC 3.6.1.8, 3.6.1.-, 3.6.1.9
   H2O + ITP => H+ + IMP + Diphosphate  (cytosol)
   Genes: ECD_RS14545

58. CMP nucleosidase (CMPN), EC 3.2.2.10
   CMP + H2O => Cytosine + Alpha-D-Ribose 5-phosphate  (cytosol)

59. Cytosine deaminase (CSND), EC 3.5.4.1
   Cytosine + H2O + H+ => Ammonium + Uracil  (cytosol)
   Genes: ECD_RS01540

60. Cytidylate kinase (CMP) (CYTK1), EC 2.7.4.25, 2.7.4.14
   ATP + CMP <=> ADP + CDP  (cytosol)
   Genes: ECD_RS04855

61. Nucleoside-diphosphate kinase (ATP:CDP) (NDPK3), EC 2.7.4.6
   ATP + CDP <=> ADP + CTP  (cytosol)
   Genes: ECD_RS12525 or ECD_RS02225

62. Nucleoside-triphosphatase (CTP) (NTP5), EC 3.6.1.5, 3.6.1.15
   CTP + H2O => CDP + H+ + Phosphate  (cytosol)
   Genes: ECD_RS21225

63. Ribonucleoside-diphosphate reductase (CDP) (RNDR3), EC 1.17.4.1
   CDP + Reduced thioredoxin => DCDP + H2O + Oxidized thioredoxin  (cytosol)
   Genes: ((ECD_RS11210 and ECD_RS11215) and ECD_RS19125) or ((ECD_RS11210 and ECD_RS11215) and ECD_RS12890)

64. Cytidylate kinase (dCMP) (CYTK2), EC 2.7.4.13, 2.7.4.14, 2.7.4.25
   ATP + DCMP <=> ADP + DCDP  (cytosol)
   Genes: ECD_RS04855

65. Nucleoside-diphosphate kinase (ATP:dCDP) (NDPK7), EC 2.7.4.6
   ATP + DCDP <=> ADP + DCTP  (cytosol)
   Genes: ECD_RS02225 or ECD_RS12525

66. DCTP deaminase (DCTPD), EC 3.5.4.13
   DCTP + H2O + H+ => DUTP + Ammonium  (cytosol)
   Genes: ECD_RS10380

67. DUTP diphosphatase (DUTPDP), EC 3.6.1.-, 3.6.1.23, 3.6.1.9
   DUTP + H2O => DUMP + H+ + Diphosphate  (cytosol)
   Genes: ECD_RS18275 or ECD_RS11295

68. 5'-nucleotidase (dUMP) (NTD1), EC 3.1.3.5, 3.1.3.89
   DUMP + H2O => Deoxyuridine + Phosphate  (cytosol)
   Genes: ECD_RS11490 or ECD_RS13540 or ECD_RS22435

69. Deoxyuridine kinase (ATP:Deoxyuridine) (DURIK1), EC 2.7.1.145, 2.7.1.21
   ATP + Deoxyuridine => ADP + DUMP + H+  (cytosol)
   Genes: ECD_RS06475

70. Thymidylate synthase (TMDS), EC 2.1.1.45
   DUMP + 5,10-Methylenetetrahydrofolate => 7,8-Dihydrofolate + DTMP  (cytosol)
   Genes: ECD_RS13960

71. DTMP kinase (DTMPK), EC 2.7.4.13, 2.7.4.12, 2.7.4.9
   ATP + DTMP <=> ADP + DTDP  (cytosol)
   Genes: ECD_RS05830

72. Nucleoside-diphosphate kinase (ATP:dTDP) (NDPK4), EC 2.7.4.6
   ATP + DTDP <=> ADP + DTTP  (cytosol)
   Genes: ECD_RS02225 or ECD_RS12525

73. Nucleoside triphosphate pyrophosphorylase (dttp) (NTPP7), EC 3.6.1.19, 3.6.1.9
   DTTP + H2O => DTMP + H+ + Diphosphate  (cytosol)
   Genes: ECD_RS13695 or ECD_RS11295

74. 5'-nucleotidase (dTMP) (NTD5), EC 3.1.3.35, 3.1.3.89, 3.1.3.5
   DTMP + H2O => Phosphate + Thymidine  (cytosol)
   Genes: ECD_RS11490 or ECD_RS13540 or ECD_RS22435

75. Thymidine kinase (ATP:thymidine) (TMDK1), EC 2.7.1.145, 2.7.1.21
   ATP + Thymidine => ADP + DTMP + H+  (cytosol)
   Genes: ECD_RS06475

76. Nucleoside-diphosphate kinase (ATP:dUDP) (NDPK6), EC 2.7.4.6
   ATP + DUDP <=> ADP + DUTP  (cytosol)
   Genes: ECD_RS12525 or ECD_RS02225

77. Nucleoside triphosphate pyrophosphorylase (dctp) (NTPP3), EC 3.6.1.9, 3.6.1.12, 3.6.1.65
   DCTP + H2O => DCMP + H+ + Diphosphate  (cytosol)
   Genes: ECD_RS13695 or ECD_RS11295 or ECD_RS09065

78. 5'-nucleotidase (dCMP) (NTD3), EC 3.1.3.5, 3.1.3.89
   DCMP + H2O => Deoxycytidine + Phosphate  (cytosol)
   Genes: ECD_RS13540 or ECD_RS11490

79. Deoxycytidine deaminase (DCYTD), EC 3.5.4.5
   Deoxycytidine + H2O + H+ => Deoxyuridine + Ammonium  (cytosol)
   Genes: ECD_RS10745

80. Ribonucleoside-diphosphate reductase (CDP) (glutaredoxin) (RNDR3b)
   CDP + Glutaredoxin (reduced) => DCDP + Glutaredoxin (oxidized) + H2O  (cytosol)
   Genes: (ECD_RS04540 and (ECD_RS13185 and ECD_RS13190)) or (ECD_RS18130 and (ECD_RS13185 and ECD_RS13190)) or (ECD_RS08520 and (ECD_RS13185 and ECD_RS13190)) or (ECD_RS05660 and (ECD_RS13185 and ECD_RS13190))

81. Nucleoside triphosphate pyrophosphorylase (ctp) (NTPP4), EC 3.6.1.8, 3.6.1.9, 3.6.1.65
   CTP + H2O => CMP + H+ + Diphosphate  (cytosol)
   Genes: ECD_RS09065 or ECD_RS13695

82. Ribonucleoside-triphosphate reductase (CTP) (flavodoxin) (RNTR3c)
   CTP + Flavodoxin (reduced) - obsolete => DCTP + Flavodoxin (oxidized) - obsolete + H2O  (cytosol)
   Genes: (ECD_RS14260 and ECD_RS21620) or (ECD_RS03290 and ECD_RS19970 and ECD_RS21620 and ECD_RS21615) or (ECD_RS03290 and ECD_RS21620) or (ECD_RS14260 and ECD_RS19970 and ECD_RS21620 and ECD_RS21615)

83. Ribonucleoside-triphosphate reductase (CTP) (flavodoxin) (RNTR3c2)
   CTP + 2 Flavodoxin reduced + 2 H+ => DCTP + 2 Flavodoxin semi oxidized + H2O  (cytosol)
   Genes: (ECD_RS03290 and ECD_RS19970 and ECD_RS21620 and ECD_RS21615) or (ECD_RS14260 and ECD_RS19970 and ECD_RS21620 and ECD_RS21615) or (ECD_RS03290 and ECD_RS21620) or (ECD_RS14260 and ECD_RS21620)

84. GTP amine hydrolysis (spontaneous) (GTPHs)
   GTP + H2O + H+ => Ammonium + XTP  (cytosol)
   Genes: none (spontaneous)

85. Nucleoside triphosphate pyrophosphorylase (xtp) (NTPP11), EC 3.6.1.66, 3.6.1.-
   H2O + XTP => H+ + Diphosphate + Xanthosine 5'-phosphate  (cytosol)
   Genes: ECD_RS14545

86. Nucleoside-triphosphatase (XTP) (NTP12), EC 3.6.1
   H2O + XTP => H+ + Phosphate + XDP  (cytosol)
   Genes: ECD_RS22550

87. Guanylate cyclase (GUACYC), EC 4.6.1.2, 4.6.1.1
   GTP => 3',5'-Cyclic GMP + Diphosphate  (cytosol)

88. 3',5'-cyclic-nucleotide phosphodiesterase (PDE4), EC 3.1.4.35, 3.1.4.17
   3',5'-Cyclic GMP + H2O => GMP + H+  (cytosol)
   Genes: ECD_RS07700

89. Gp4G hydrolase (GP4GH)
   P1,P4-Bis(5'-guanosyl) tetraphosphate + H2O => 2 GDP + 2 H+  (cytosol)
   Genes: ECD_RS00275

90. Nucleoside-triphosphatase (GTP) (NTP3), EC 3.6.1.5, 3.6.5.5, 3.6.1.15, 3.6.5.3, 3.6.5.1, 3.6.5.2, 3.6.5.6, 3.6.5.4
   GTP + H2O => GDP + H+ + Phosphate  (cytosol)
   Genes: ECD_RS21225

91. Nicotinate-nucleotide adenylyltransferase (NNATr), EC 2.7.7.18, 2.7.7.1
   ATP + H+ + Nicotinate D-ribonucleotide <=> Deamino-NAD+ + Diphosphate  (cytosol)
   Genes: ECD_RS03075

92. 5'-nucleotidase (dIMP) (periplasm) (NTD12pp)
   DIMP C10H12N4O7P + H2O => Deoxyinosine + Phosphate  (periplasm)
   Genes: ushA or ECD_RS20670

93. 5'-nucleotidase (dUMP) (NTD1pp), EC 3.1.3.5, 3.1.3.89
   DUMP + H2O => Deoxyuridine + Phosphate  (periplasm)
   Genes: ushA or ECD_RS20670

94. 5'-nucleotidase (UMP) (NTD2pp), EC 3.1.3.5
   H2O + UMP => Phosphate + Uridine  (periplasm)
   Genes: ushA or ECD_RS20670

95. 5'-nucleotidase (CMP) (NTD4), EC 3.1.3.5, 3.1.3.91
   CMP + H2O => Cytidine + Phosphate  (cytosol)
   Genes: ECD_RS13540

96. Cytidine deaminase (CYTD), EC 3.5.4.5
   Cytidine + H2O + H+ => Ammonium + Uridine  (cytosol)
   Genes: ECD_RS10745

97. Cytidine kinase (GTP) (CYTDK2), EC 2.7.1.48, 2.7.1.213
   Cytidine + GTP => CMP + GDP + H+  (cytosol)
   Genes: ECD_RS10385

98. 5'-nucleotidase (dCMP) (NTD3pp), EC 3.1.3.5, 3.1.3.89
   DCMP + H2O => Deoxycytidine + Phosphate  (periplasm)
   Genes: ushA or ECD_RS20670

99. 5'-nucleotidase (CMP) (NTD4pp), EC 3.1.3.5, 3.1.3.91
   CMP + H2O => Cytidine + Phosphate  (periplasm)
   Genes: ushA or ECD_RS20670

100. 5'-nucleotidase (dTMP) (NTD5pp), EC 3.1.3.35, 3.1.3.89, 3.1.3.5
   DTMP + H2O => Phosphate + Thymidine  (periplasm)
   Genes: ushA or ECD_RS20670

101. 5'-nucleotidase (dAMP) (NTD6pp), EC 3.1.3.5, 3.1.3.89
   DAMP + H2O => Deoxyadenosine + Phosphate  (periplasm)
   Genes: ushA or ECD_RS20670

102. 5'-nucleotidase (AMP) (NTD7), EC 3.1.3.5
   AMP + H2O => Adenosine + Phosphate  (cytosol)
   Genes: ECD_RS13540

103. Adenosine deaminase (ADA), EC 3.5.4.4
   Adenosine + H2O + H+ => Inosine + Ammonium  (cytosol)
   Genes: ECD_RS08355

104. Adenosine kinase (ADNK1), EC 2.7.1.74, 2.7.1.20
   Adenosine + ATP => ADP + AMP + H+  (cytosol)
   Genes: ECD_RS02225

105. Nucleoside-triphosphatase (GTP) (periplasm) (NTP3pp), EC 3.6.1.5, 3.6.5.5, 3.6.1.15, 3.6.5.3, 3.6.5.1, 3.6.5.2, 3.6.5.6, 3.6.5.4
   GTP + H2O => GDP + H+ + Phosphate  (periplasm)
   Genes: ECD_RS05225

106. Nucleoside triphosphate pyrophosphorylase (atp) (NTPP6), EC 3.6.1.8, 3.6.1.9
   ATP + H2O => AMP + H+ + Diphosphate  (cytosol)
   Genes: ECD_RS13695

107. Nucleoside triphosphate pyrophosphorylase (gtp) (NTPP2), EC 3.6.1.8, 3.6.1.-, 3.6.1.9
   GTP + H2O => GMP + H+ + Diphosphate  (cytosol)
   Genes: ECD_RS00520 or ECD_RS13695

108. Nucleoside triphosphate tripolyhydrolase (NTPTP2)
   GTP + H2O => Guanosine + Inorganic triphosphate  (cytosol)
   Genes: ECD_RS00830

109. Nucleoside-diphosphate kinase (ATP:GDP) (NDPK1), EC 2.7.4.6
   ATP + GDP <=> ADP + GTP  (cytosol)
   Genes: ECD_RS02225 or ECD_RS12525

110. Nucleoside-diphosphate kinase (ATP:UDP) (NDPK2), EC 2.7.4.6
   ATP + UDP <=> ADP + UTP  (cytosol)
   Genes: ECD_RS02225 or ECD_RS12525

111. Nucleoside triphosphate pyrophosphorylase (utp) (NTPP8), EC 3.6.1.8, 3.6.1.9
   H2O + UTP => H+ + Diphosphate + UMP  (cytosol)
   Genes: ECD_RS13695

112. Ribonucleoside-triphosphate reductase (UTP) (flavodoxin) (RNTR4c2)
   2 Flavodoxin reduced + 2 H+ + UTP => DUTP + 2 Flavodoxin semi oxidized + H2O  (cytosol)
   Genes: (ECD_RS03290 and ECD_RS19970 and ECD_RS21620 and ECD_RS21615) or (ECD_RS14260 and ECD_RS19970 and ECD_RS21620 and ECD_RS21615) or (ECD_RS03290 and ECD_RS21620) or (ECD_RS14260 and ECD_RS21620)

113. Ribonucleoside-triphosphate reductase (UTP) (flavodoxin) (RNTR4c)
   Flavodoxin (reduced) - obsolete + UTP => DUTP + Flavodoxin (oxidized) - obsolete + H2O  (cytosol)
   Genes: (ECD_RS03290 and ECD_RS19970 and ECD_RS21620 and ECD_RS21615) or (ECD_RS14260 and ECD_RS21620) or (ECD_RS03290 and ECD_RS21620) or (ECD_RS14260 and ECD_RS19970 and ECD_RS21620 and ECD_RS21615)

114. Ribonucleoside-diphosphate reductase (ADP) (RNDR1), EC 1.17.4.1
   ADP + Reduced thioredoxin => DADP + H2O + Oxidized thioredoxin  (cytosol)
   Genes: ((ECD_RS11210 and ECD_RS11215) and ECD_RS12890) or ((ECD_RS11210 and ECD_RS11215) and ECD_RS19125)

115. Deoxyadenylate kinase (DADK), EC 2.7.4.11, 2.7.4.13, 2.7.4.3
   ATP + DAMP <=> ADP + DADP  (cytosol)
   Genes: ECD_RS02225

116. Nucleoside-diphosphate kinase (ATP:dADP) (NDPK8), EC 2.7.4.6
   ATP + DADP <=> ADP + DATP  (cytosol)
   Genes: ECD_RS02225 or ECD_RS12525

117. DATP amine hydrolysis (spontaneous) (DATPHs)
   DATP + H2O + H+ => DITP(4-) + Ammonium  (cytosol)
   Genes: none (spontaneous)

118. Nucleoside-triphosphatase (dITP) (NTP11)
   DITP(4-) + H2O => DIDP; 2'-deoxyinosine-5'-diphosphate(3-) + H+ + Phosphate  (cytosol)
   Genes: ECD_RS22550

119. Nucleoside triphosphate pyrophosphorylase (ditp) (NTPP10), EC 3.6.1.66, 3.6.1.-
   DITP(4-) + H2O => DIMP C10H12N4O7P + H+ + Diphosphate  (cytosol)
   Genes: ECD_RS14545

120. 5'-nucleotidase (dIMP) (NTD12)
   DIMP C10H12N4O7P + H2O => Deoxyinosine + Phosphate  (cytosol)
   Genes: ECD_RS11490 or ECD_RS13540

121. Nucleoside triphosphate pyrophosphorylase (datp) (NTPP5), EC 3.6.1.19, 3.6.1.9
   DATP + H2O => DAMP + H+ + Diphosphate  (cytosol)
   Genes: ECD_RS13695 or ECD_RS09660

122. 5'-nucleotidase (dAMP) (NTD6), EC 3.1.3.5, 3.1.3.89
   DAMP + H2O => Deoxyadenosine + Phosphate  (cytosol)
   Genes: ECD_RS11490 or ECD_RS13540

123. Deoxyadenosine deaminase (DADA), EC 3.5.4.4
   Deoxyadenosine + H2O + H+ => Deoxyinosine + Ammonium  (cytosol)
   Genes: ECD_RS08355

124. Ribonucleoside-diphosphate reductase (GDP) (RNDR2), EC 1.17.4.1
   GDP + Reduced thioredoxin => DGDP + H2O + Oxidized thioredoxin  (cytosol)
   Genes: ((ECD_RS11210 and ECD_RS11215) and ECD_RS19125) or ((ECD_RS11210 and ECD_RS11215) and ECD_RS12890)

125. Deoxyguanylate kinase (dGMP:ATP) (DGK1), EC 2.7.4.13, 2.7.4.12, 2.7.4.8
   ATP + DGMP <=> ADP + DGDP  (cytosol)
   Genes: ECD_RS18315

126. Nucleoside-diphosphate kinase (ATP:dGDP) (NDPK5), EC 2.7.4.6
   ATP + DGDP <=> ADP + DGTP  (cytosol)
   Genes: ECD_RS02225 or ECD_RS12525

127. Nucleoside triphosphate pyrophosphorylase (dgtp) (NTPP1), EC 3.6.1.-, 3.6.1.19, 3.6.1.9
   DGTP + H2O => DGMP + H+ + Diphosphate  (cytosol)
   Genes: ECD_RS00520 or ECD_RS13695

128. 5'-nucleotidase (dGMP) (NTD8), EC 3.1.3.5, 3.1.3.89
   DGMP + H2O => Deoxyguanosine + Phosphate  (cytosol)
   Genes: ECD_RS11490 or ECD_RS13540

129. Nucleoside triphosphate tripolyhydrolase (NTPTP1), EC 3.1.5.1
   DGTP + H2O => Deoxyguanosine + Inorganic triphosphate  (cytosol)
   Genes: ECD_RS00830

130. Ribonucleoside-diphosphate reductase (ADP) (glutaredoxin) (RNDR1b)
   ADP + Glutaredoxin (reduced) => DADP + Glutaredoxin (oxidized) + H2O  (cytosol)
   Genes: (ECD_RS05660 and (ECD_RS13185 and ECD_RS13190)) or (ECD_RS18130 and (ECD_RS13185 and ECD_RS13190)) or (ECD_RS08520 and (ECD_RS13185 and ECD_RS13190)) or (ECD_RS04540 and (ECD_RS13185 and ECD_RS13190))

131. Ribonucleoside-diphosphate reductase (GDP) (glutaredoxin) (RNDR2b)
   GDP + Glutaredoxin (reduced) => DGDP + Glutaredoxin (oxidized) + H2O  (cytosol)
   Genes: (ECD_RS04540 and (ECD_RS13185 and ECD_RS13190)) or (ECD_RS18130 and (ECD_RS13185 and ECD_RS13190)) or (ECD_RS05660 and (ECD_RS13185 and ECD_RS13190)) or (ECD_RS08520 and (ECD_RS13185 and ECD_RS13190))

132. Ribonucleoside-triphosphate reductase (ATP) (flavodoxin) (RNTR1c2)
   ATP + 2 Flavodoxin reduced + 2 H+ => DATP + 2 Flavodoxin semi oxidized + H2O  (cytosol)
   Genes: (ECD_RS03290 and ECD_RS19970 and ECD_RS21620 and ECD_RS21615) or (ECD_RS14260 and ECD_RS19970 and ECD_RS21620 and ECD_RS21615) or (ECD_RS03290 and ECD_RS21620) or (ECD_RS14260 and ECD_RS21620)

133. Ribonucleoside-diphosphate reductase (UDP) (RNDR4), EC 1.17.4.1
   Reduced thioredoxin + UDP => DUDP + H2O + Oxidized thioredoxin  (cytosol)
   Genes: ((ECD_RS11210 and ECD_RS11215) and ECD_RS19125) or ((ECD_RS11210 and ECD_RS11215) and ECD_RS12890)

134. Ribonucleoside-triphosphate reductase (GTP) (flavodoxin) (RNTR2c2)
   2 Flavodoxin reduced + GTP + 2 H+ => DGTP + 2 Flavodoxin semi oxidized + H2O  (cytosol)
   Genes: (ECD_RS03290 and ECD_RS19970 and ECD_RS21620 and ECD_RS21615) or (ECD_RS14260 and ECD_RS19970 and ECD_RS21620 and ECD_RS21615) or (ECD_RS03290 and ECD_RS21620) or (ECD_RS14260 and ECD_RS21620)

135. Ribonucleoside-triphosphate reductase (ATP) (flavodoxin) (RNTR1c)
   ATP + Flavodoxin (reduced) - obsolete => DATP + Flavodoxin (oxidized) - obsolete + H2O  (cytosol)
   Genes: (ECD_RS14260 and ECD_RS19970 and ECD_RS21620 and ECD_RS21615) or (ECD_RS14260 and ECD_RS21620) or (ECD_RS03290 and ECD_RS21620) or (ECD_RS03290 and ECD_RS19970 and ECD_RS21620 and ECD_RS21615)

136. Ribonucleoside-triphosphate reductase (GTP) (flavodoxin) (RNTR2c)
   Flavodoxin (reduced) - obsolete + GTP => DGTP + Flavodoxin (oxidized) - obsolete + H2O  (cytosol)
   Genes: (ECD_RS03290 and ECD_RS21620) or (ECD_RS14260 and ECD_RS21620) or (ECD_RS14260 and ECD_RS19970 and ECD_RS21620 and ECD_RS21615) or (ECD_RS03290 and ECD_RS19970 and ECD_RS21620 and ECD_RS21615)

137. Ribonucleoside-diphosphate reductase (UDP) (glutaredoxin) (RNDR4b)
   Glutaredoxin (reduced) + UDP => DUDP + Glutaredoxin (oxidized) + H2O  (cytosol)
   Genes: (ECD_RS04540 and (ECD_RS13185 and ECD_RS13190)) or (ECD_RS05660 and (ECD_RS13185 and ECD_RS13190)) or (ECD_RS18130 and (ECD_RS13185 and ECD_RS13190)) or (ECD_RS08520 and (ECD_RS13185 and ECD_RS13190))

138. 5'-nucleotidase (dGMP) (NTD8pp), EC 3.1.3.5, 3.1.3.89
   DGMP + H2O => Deoxyguanosine + Phosphate  (periplasm)
   Genes: ushA or ECD_RS20670

139. 5'-nucleotidase (AMP) (NTD7pp), EC 3.1.3.5
   AMP + H2O => Adenosine + Phosphate  (periplasm)
   Genes: ushA or ECD_RS20670

140. 5'-nucleotidase (GMP) (NTD9pp), EC 3.1.3.5
   GMP + H2O => Guanosine + Phosphate  (periplasm)
   Genes: ushA or ECD_RS20670

141. 5'-nucleotidase (XMP) (NTD10pp), EC 3.1.3.5
   H2O + Xanthosine 5'-phosphate => Phosphate + Xanthosine  (periplasm)
   Genes: ushA or ECD_RS20670

142. 5'-nucleotidase (IMP) (NTD11pp), EC 3.1.3.5, 3.1.3.99
   H2O + IMP => Inosine + Phosphate  (periplasm)
   Genes: ushA or ECD_RS20670